Reaction: solavetivol + Flavin + H2O = Reduced flavin + (-)-vetispiradiene + O2
Not balanced or not checked.
Compounds:
- solavetivol (MNXM1371477; chebi:61307), C15H24O, charge 0, SMILES C=C(C)[C@@H]1CC[C@@]2(C1)C(C)=C[C@@H](O)C[C@H]2C
- Flavin (MNXM729101; seedM:cpd11630), C12H9N4O2*, charge 0, SMILES [*]N1C2=CC(C)=C(C)C=C2N=C2C(=O)NC(=O)N=C21
- H2O (WATER; mnx:WATER), H2O, charge 0, SMILES [H]O[H]
- Reduced flavin (MNXM728242; seedM:cpd21035), C12H11N4O2*, charge 0, SMILES [*]N1C2=CC(C)=C(C)C=C2NC2C(=O)NC(=O)N=C21
- (-)-vetispiradiene (MNXM730757; metacycM:CPD-4703), C15H24, charge 0, SMILES C=C(C)[C@H]1CC[C@]2(C1)C(C)=CCC[C@H]2C
- O2 (MNXM735438; chebi:15379), O2, charge 0, SMILES O=O

The same reaction in each source database:
- ModelSEED: O2 + Vetispiradiene + Reduced flavin = H2O + H+ + Flavin + Solavetivol

Names: HPO

Source identifiers: ModelSEED rxn42160
MetaNetX MNXR184455
